D-sorbitol degradation: steps and enzymes across species

Class: Carbohydrate metabolism. Curated in 2 organisms.

Sub-pathway: D-fructose 6-phosphate from D-sorbitol 6-phosphate
Step 1 of 1:
- Sorbitol-6-phosphate 2-dehydrogenase (EC 1.1.1.140), 2 proteins: D-sorbitol 6-phosphate + NAD(+) = beta-D-fructose 6-phosphate + NADH + H(+)
